cyclin D1*/CDK6/CDKN1A (CDK6:cyclin D1*:p21Cip*)
Signalling relations curated in SPIKE. Organism: Homo sapiens.
Generated from Curie s776

Complex with members: CDK6, CCND1, CDKN1A
Downstream: cyclin D1*/CDK6/CDKN1A activates (+) HDAC1. Phosphorylation of pRB PMID: 9315635dissociation of HDAC1 (during the G1 to S transition)PMID: 10778858PMID: 11520855PMID: 7736585, PMID: 9425340 weinberg CycD phosphorylates RB(ref REACTOME)PMID: 9190208 Generated from Curie catalysis re298_c_s776 and reaction () [Calzone 2008, PMID 18319725] [Zhang 2000, PMID 10778858] [Connell-Crowley 1997, PMID 9190208] [Planas-Silva 1997, PMID 9425340] [Ferreira 2001, PMID 11520855] [Weinberg 1995, PMID 7736585]
Downstream: cyclin D1*/CDK6/CDKN1A activates (+) p130*/E2F4/DP2*/_br_Sin3B/HDAC1/SUV39H1. PMID: 12006580 Generated from Curie catalysis re289_c_s776 and reaction (re289) [Calzone 2008, PMID 18319725]
Downstream: cyclin D1*/CDK6/CDKN1A activates (+) p107*/E2F4/DP2*. PMID: 12006580 Generated from Curie catalysis re92_c_s776 and reaction (re92) [Calzone 2008, PMID 18319725]